Automatic matches of the figure's words to Homo sapiens gene names (unchecked): TNF, FAS, IFNR, TRADD, TRAF2, TRAF5, RIPK1, TLR3, TLR4, RIPK3, FADD, MLKL, PGAM5

Caption: Mechanisms of necroptosis in breast cancer. Ligand engagement of death receptors (TNFR, TRAILR, FAS) assembles Complex I (TRADD–TRAF2/5–cIAP1/2–RIPK1). When caspase-8 is inhibited or low, signaling shifts to Complex IIa (necrosome), where RIPK1 and RIPK3 phosphorylate and activate MLKL, and to Complex IIb (RIPK1–RIPK3–FADD–caspase-8/FLIPL). Phospho-MLKL oligomerizes and translocates to the plasma membrane to execute necroptosis, a process amplified by mitochondrial ROS and PGAM5. In parallel, TLR3/4–TRIF–RIPK3 and nucleic-acid sensor ZBP/DAI–RIPK3 pathways converge on RIPK3–MLKL, providing apoptosis-independent routes to regulated necrotic death
Paper: Distinct mechanisms of cell in breast cancer and their clinical implication. Aodi Li, et al. Cell Biol Toxicol. 2025 Dec 9;42(1). PMC12790538, F4
Pathway figure: Necroptosis in breast cancer
